MNXR204705: reaction in the MetaNetX namespace

Reaction: ezetimibe phenoxy glucuronide (MNXM1412522) [side 1] = ezetimibe phenoxy glucuronide (MNXM1412522) [side 2]
Mass and charge balanced. Transport between compartments.
Compounds:
- ezetimibe phenoxy glucuronide (MNXM1412522; chebi:232997), C30H29F2NO9, charge 0, SMILES O=C(O)[C@H]1O[C@@H](OC2=CC=C([C@@H]3[C@@H](CC[C@H](O)C4=CC=C(F)C=C4)C(=O)N3C3=CC=C(F)C=C3)C=C2)[C@H](O)[C@@H](O)[C@@H]1O

The same reaction in each source database:
- VMH EZTMB_GLCt: Ezetimibe Glucuronide [extracellular] => Ezetimibe Glucuronide [cytosol]
- VMH EZTMB_GLCtex: Ezetimibe Glucuronide [extracellular] => Ezetimibe Glucuronide [periplasm]
